Category: Kelch repeat
Organism: Homo sapiens
Source: UniProt keyword, keyword

Members (71):
ATRN, ATRNL1, CCIN, ENC1, FBXO42, GAN, HCFC1, HCFC2, IPP, IVNS1ABP, KBTBD11, KBTBD12, KBTBD13, KBTBD2, KBTBD3, KBTBD4, KBTBD6, KBTBD7, KBTBD8, KEAP1, KLHDC1, KLHDC10, KLHDC2, KLHDC3, KLHDC4, KLHDC7A, KLHDC7B, KLHDC8A, KLHDC8B, KLHDC9, KLHL1, KLHL10, KLHL11, KLHL12, KLHL13, KLHL14, KLHL15, KLHL17, KLHL18, KLHL2, KLHL20, KLHL21, KLHL22, KLHL23, KLHL24, KLHL25, KLHL26, KLHL28, KLHL29, KLHL3
KLHL30, KLHL31, KLHL32, KLHL33, KLHL34, KLHL35, KLHL36, KLHL38, KLHL4, KLHL40, KLHL41, KLHL42, KLHL5, KLHL6, KLHL7, KLHL8, KLHL9, LZTR1, MEGF8, MKLN1, RABEPK